(2E,13Z,16Z,19Z,22Z)-octacosapentaenoyl-CoA (cpd40719) in ModelSEED biochemistry

formula C49H76N7O17P3S, charge -4; SMILES CCCCC/C=C\C/C=C\C/C=C\C/C=C\CCCCCCCCC/C=C/C(=O)SCCNC(=O)CCNC(=O)[C@H](O)C(C)(C)COP(=O)([O-])OP(=O)([O-])OC[C@H]1O[C@@H](n2cnc3c(N)ncnc32)[C@H](O)[C@@H]1OP(=O)([O-])[O-]; InChIKey JXEUFGLQOCIMLF-SFEDFVPASA-J

Synonyms: (2E,13Z,16Z,19Z,22Z)-octacosapentaenoyl-coenzyme A(4-); 2trans,13cis,16cis,19cis,22cis-octacosapentaenoyl-CoA(4-); 3'-phosphonatoadenosine 5'-{3-[(3R)-3-hydroxy-4-({3-[(2-{[(2E,13Z,16Z,19Z,22Z)-octacosa-13,16,19,22-tetraenoyl]sulfanyl}ethyl)amino]-3-oxopropyl}amino)-2,2-dimethyl-4-oxobutyl] diphosphate}

ChEBI 76428

Formed in:
- (3R)-hydroxy-(13Z,16Z,19Z,22Z)-octacosatetraenoyl-CoA <=> H2O + (2E,13Z,16Z,19Z,22Z)-octacosapentaenoyl-CoA (rxn50969)
Consumed in:
- NADPH + H+ + (2E,13Z,16Z,19Z,22Z)-octacosapentaenoyl-CoA => NADP + (13Z,16Z,19Z,22Z)-octacosatetraenoyl-CoA (rxn50970)